L-histidine biosynthesis in Sinorhizobium fredii (strain NBRC 101917 / NGR234)

Class: Amino-acid biosynthesis

Sub-pathway: L-histidine from 5-phospho-alpha-D-ribose 1-diphosphate
Step 1 of 9: ATP phosphoribosyltransferase, gene hisG (NGR_c04030), UniProt C3MGT4, EC 2.4.2.17
  1-(5-phospho-beta-D-ribosyl)-ATP + diphosphate = 5-phospho-alpha-D-ribose 1-diphosphate + ATP [RHEA:18473]
  Location: Cytoplasm
  Function: Catalyzes the condensation of ATP and 5-phosphoribose 1-diphosphate to form N'-(5'-phosphoribosyl)-ATP (PR-ATP). Has a crucial role in the pathway because the rate of histidine biosynthesis seems to be controlled primarily by regulation of HisG enzymatic activity (By similarity).
Step 1 of 9: ATP phosphoribosyltransferase regulatory subunit, gene hisZ (NGR_c04020), UniProt C3MGT3
  Location: Cytoplasm
  Function: Required for the first step of histidine biosynthesis. May allow the feedback regulation of ATP phosphoribosyltransferase activity by histidine.
  Evidence for the pathway: by sequence model
Step 2 of 9: Phosphoribosyl-ATP pyrophosphatase, gene hisE (NGR_c33990), UniProt C3MBC0, EC 3.6.1.31
  1-(5-phospho-beta-D-ribosyl)-ATP + H2O = 1-(5-phospho-beta-D-ribosyl)-5'-AMP + diphosphate + H(+) [RHEA:22828]
  Location: Cytoplasm
  Evidence for the pathway: by sequence model
Step 3 of 9: Phosphoribosyl-AMP cyclohydrolase, gene hisI (NGR_c12560), UniProt C3MB44, EC 3.5.4.19
  1-(5-phospho-beta-D-ribosyl)-5'-AMP + H2O = 1-(5-phospho-beta-D-ribosyl)-5-[(5-phospho-beta-D-ribosylamino)methylideneamino]imidazole-4-carboxamide [RHEA:20049]
  Cofactors: Mg(2+), Zn(2+)
  Location: Cytoplasm
  Function: Catalyzes the hydrolysis of the adenine ring of phosphoribosyl-AMP.
  Evidence for the pathway: by sequence model
Step 4 of 9: 1-(5-phosphoribosyl)-5-[(5-phosphoribosylamino)methylideneamino] imidazole-4-carboxamide isomerase, gene hisA (NGR_c34010), UniProt C3MBC2, EC 5.3.1.16
  1-(5-phospho-beta-D-ribosyl)-5-[(5-phospho-beta-D-ribosylamino)methylideneamino]imidazole-4-carboxamide = 5-[(5-phospho-1-deoxy-D-ribulos-1-ylimino)methylamino]-1-(5-phospho-beta-D-ribosyl)imidazole-4-carboxamide [RHEA:15469]
  Location: Cytoplasm
  Evidence for the pathway: by sequence model
Step 5 of 9: Imidazole glycerol phosphate synthase subunit HisF, gene hisF (NGR_c34000), UniProt C3MBC1, EC 4.3.2.10
  5-[(5-phospho-1-deoxy-D-ribulos-1-ylimino)methylamino]-1-(5-phospho-beta-D-ribosyl)imidazole-4-carboxamide + L-glutamine = D-erythro-1-(imidazol-4-yl)glycerol 3-phosphate + 5-amino-1-(5-phospho-beta-D-ribosyl)imidazole-4-carboxamide + L-glutamate + H(+) [RHEA:24793]
  Location: Cytoplasm
  Function: IGPS catalyzes the conversion of PRFAR and glutamine to IGP, AICAR and glutamate. The HisF subunit catalyzes the cyclization activity that produces IGP and AICAR from PRFAR using the ammonia provided by the HisH subunit.
  Evidence for the pathway: by sequence model
Step 6 of 9: Imidazoleglycerol-phosphate dehydratase, gene hisB (NGR_c34040), UniProt C3MBC5, EC 4.2.1.19
  D-erythro-1-(imidazol-4-yl)glycerol 3-phosphate = 3-(imidazol-4-yl)-2-oxopropyl phosphate + H2O [RHEA:11040]
  Location: Cytoplasm
  Evidence for the pathway: by sequence model
Step 7 of 9: Histidinol-phosphate aminotransferase, gene hisC (NGR_a01000), UniProt P55683, EC 2.6.1.9
  L-histidinol phosphate + 2-oxoglutarate = 3-(imidazol-4-yl)-2-oxopropyl phosphate + L-glutamate [RHEA:23744]
  Cofactors: pyridoxal 5'-phosphate
